Possible Homo sapiens genes, matched automatically to the figure's text: NF2, MST1, LATS1, LATS2, CD44

Caption: Activation of TAZ upon epithelial-to-mesenchymal transition in human breast cancer cells. A schematic of components of the mammalian Hippo pathway in epithelial (left) and mesenchymal-like (right) states of breast cancer cells. Components addressed by Cordenonsi and colleagues are shown in red. The authors demonstrated that Scribble is delocalized from the plasma membrane upon epithelial-to-mesenchymal transition (EMT), leading to stabilization of the TAZ protein and its translocation to the nucleus, where it activates downstream targets. Question marks indicate open questions.
Paper: Hippo inactivation feeds tumor-initiating cells. Stephan Duss, et al. Breast Cancer Res. 2012;14(4):318-318. PMC3680934, F1
Pathway figure: Activation of TAZ upon epithelial-to-mesenchymal transition in human breast cancer cells
